Operon: tRNA synthetase & peptidase (PW001873)

Organism: Escherichia coli K-12 MG1655
Source: ECMDB

Proteins:
DNA-directed RNA polymerase subunit alpha (rpoA, b3295, P0A7Z4); DNA-directed RNA polymerase subunit beta (rpoB, b3987, P0A8V2); DNA-directed RNA polymerase subunit beta' (rpoC, b3988, P0A8T7); Isoleucyl-tRNA synthetase (ileS, b0026, P00956); Superoxide dismutase [Fe] (sodB, b1656, P0AGD3)